Pathway figure: mGluR1 modulation of the mGluR6‐TrpM1 complex
Paper: A group I metabotropic glutamate receptor controls synaptic gain between rods and rod bipolar cells in the mouse retina. Chase B. Hellmer, et al. Physiol Rep. 2018 Oct;6(20):e13885. PMC6194217, Figure 10
Automatic matches of the figure's words to Mus musculus gene names (unchecked): Cat, Trpm1, pc, pk

Caption: Schematic models of mGluR1 modulation of the mGluR6‐TrpM1 complex. (Dark) mGluR1‐mediated signaling activates the phospholipase C‐IP3‐protein kinase C pathway to amplify mGluR6‐evoked responses in the dark. (Light) Elevated intracellular Ca2+ blocks or reverses the effect of mGluR1 signaling on mGluR6‐mediated responses.
